Left side:
- neomycin C [neomycin C(6+)]: CHEBI:65077; formula C23H52N6O13, charge 6; SMILES [NH3+]C[C@H]1O[C@H](O[C@H]2[C@H](O[C@@H]3O[C@H](CO)[C@@H](O[C@H]4O[C@H](C[NH3+])[C@@H](O)[C@H](O)[C@H]4[NH3+])[C@H]3O)[C@@H](O)[C@H]([NH3+])C[C@@H]2[NH3+])[C@H]([NH3+])[C@@H](O)[C@@H]1O
- AH2 [hydrogen donor]: CHEBI:17499; formula H2R, charge 0; SMILES [H]*[H]
- S-adenosyl-L-methionine [S-adenosyl-L-methionine zwitterion]: CHEBI:59789; formula C15H23N6O5S, charge 1; SMILES C[S+](CC[C@H]([NH3+])C(=O)[O-])C[C@H]1O[C@@H](n2cnc3c(N)ncnc32)[C@H](O)[C@@H]1O
Right side:
- neomycin B [framycetin(6+)]: CHEBI:87835; formula C23H52N6O13, charge 6; SMILES [NH3+]C[C@@H]1O[C@H](O[C@H]2[C@@H](O)[C@H](O[C@@H]3[C@@H](O)[C@H]([NH3+])C[C@H]([NH3+])[C@H]3O[C@H]3O[C@H](C[NH3+])[C@@H](O)[C@H](O)[C@H]3[NH3+])O[C@@H]2CO)[C@H]([NH3+])[C@@H](O)[C@@H]1O
- 5'-deoxyadenosine: CHEBI:17319; formula C10H13N5O3, charge 0; SMILES C[C@H]1O[C@@H](n2cnc3c(N)ncnc32)[C@H](O)[C@@H]1O
- L-methionine [L-methionine zwitterion]: CHEBI:57844; formula C5H11NO2S, charge 0; SMILES CSCC[C@H]([NH3+])C(=O)[O-]
- A [hydrogen acceptor]: CHEBI:13193; formula R, charge 0; SMILES *
- H(+) [hydron]: CHEBI:15378; formula H, charge 1; SMILES [H+]
Reaction SMILES (left to right): [NH3+]C[C@H]1O[C@H](O[C@H]2[C@H](O[C@@H]3O[C@H](CO)[C@@H](O[C@H]4O[C@H](C[NH3+])[C@@H](O)[C@H](O)[C@H]4[NH3+])[C@H]3O)[C@@H](O)[C@H]([NH3+])C[C@@H]2[NH3+])[C@H]([NH3+])[C@@H](O)[C@@H]1O.[H]*[H].C[S+](CC[C@H]([NH3+])C(=O)[O-])C[C@H]1O[C@@H](N2C=NC3=C2N=CN=C3N)[C@H](O)[C@@H]1O>>[NH3+]C[C@@H]1O[C@H](O[C@H]2[C@@H](O)[C@H](O[C@@H]3[C@@H](O)[C@H]([NH3+])C[C@H]([NH3+])[C@H]3O[C@H]3O[C@H](C[NH3+])[C@@H](O)[C@H](O)[C@H]3[NH3+])O[C@@H]2CO)[C@H]([NH3+])[C@@H](O)[C@@H]1O.C[C@H]1O[C@@H](N2C=NC3=C(N)N=CN=C32)[C@H](O)[C@@H]1O.CSCC[C@H]([NH3+])C(=O)[O-].*.[H+]
Status: approved, chemically balanced.

Enzymes curated in Swiss-Prot (1 proteins, 1 organisms):
- Streptomyces fradiae (Streptomyces roseoflavus): neoN, Neomycin C epimerase (Q53U14; experimental; PMID:25230155)

Literature: PMID:25230155

These participants make up RHEA:47692: neomycin C + AH2 + S-adenosyl-L-methionine = neomycin B + 5'-deoxyadenosine + L-methionine + A + H(+)
